A compound

[Properties]
* Formula: C14H19N4O. Br
* Exact mass: 338.0742
* Mol weight: 339.23

[Reactions]
* this compound + H2O <=> 1-(4-Hydroxy-2-methylpyrimid-5-ylmethyl)-3-(beta-hydroxyethyl)-2-methylpyridinium bromide + Ammonia (R04641, EC 3.5.4.20)

Name of this compound: 1-(4-Amino-2-methylpyrimid-5-ylmethyl)-3-(beta-hydroxyethyl)-2-methylpyridinium bromide
KEGG compound C04905
Also called: Pyrithiamine bromide; Pyrithiamine

[Cross-references]
* PubChem: 7455
* ChEBI: 15797
* NIKKAJI: J2.760.276B
